Organism: Homo sapiens
Source: Vesiclepedia, tissue

Members (816):
- 2, A1BG, A2M, ABCC1, ABCC2, ABHD14B, ABI1, ACE, ACO1, ACSL4, ACTA1, ACTA2, ACTB, ACTBL2, ACTN1, ACTN4, ACTR1A, ACTR2, ACTR3, ACTR3B, ADAM10, ADGRE5, ADH1A, ADH5, AFDN, AGT, AHCY, AHNAK, AHSA1, AK1, AKAP9, AKR1B10, AKR1C1, AKR1C2, ALB, ALDH1A2, ALDH1A3, ALDH3B1, ALDH9A1, ALDOA, ALDOC, ALPL, ANK1, ANO6, ANPEP, ANXA1, ANXA11, ANXA2, ANXA3, ANXA4
- ANXA5, ANXA6, ANXA7, AOX1, AP1B1, AP2B1, APCS, APEH, APH1A, APMAP, APOA1, APOA2, APOB, APOC1, APOC4, APOE, APOH, APRT, AQP1, ARF1, ARF4, ARF6, ARHGAP18, ARHGDIA, ARHGDIB, ARL2, ARL6IP5, ARPC1B, ARPC2, ARPC3, ARPC4, ARPC5, ARPC5L, ARRDC1, ASS1, ATIC, ATP13A4, ATP1A1, ATP1A2, ATP1A3, ATP1B1, ATP1B3, ATP2B1, ATP2B3, ATP2B4, ATP5F1B, ATP6V0C, ATP6V0D1, ATP6V1A, ATP6V1B2
- ATP6V1D, ATP6V1E1, ATP6V1F, ATP6V1G1, B2M, BAIAP2, BAIAP2L1, BASP1, BAX, BCAM, BCAP31, BLVRA, BSG, BST1, BST2, BTG1, C1QB, C1QC, C3, C4A, C4B, C4BPA, C5, C5AR1, C6, C7, C8G, C9, CA1, CAB39, CACNA2D1, CALB2, CALM1, CALM2, CALM3, CALR, CAMP, CAMSAP1, CAND1, CAP1, CAPG, CAPN1, CAPN2, CAPNS1, CAPZA1, CAPZA2, CAPZB, CAT, CAV1, CBR1
- CBR3, CCT2, CCT4, CD101, CD109, CD14, CD2, CD24, CD247, CD28, CD300A, CD36, CD38, CD3D, CD3E, CD4, CD44, CD46, CD47, CD48, CD5, CD53, CD59, CD6, CD63, CD74, CD81, CD82, CD84, CD9, CD99, CDC42, CEACAM1, CEACAM5, CEACAM6, CFH, CFL1, CHMP2A, CHMP2B, CHMP4B, CHP1, CIB1, CLASP1, CLDN1, CLDN3, CLDN4, CLIC1, CLIC2, CLIC3, CLIC4
- CLIC5, CLIC6, CLIP2, CLTC, CLTCL1, CLU, CMPK1, CNDP2, CNP, CORO1A, CORO7, COTL1, CP, CPM, CPNE1, CPNE2, CPNE3, CRABP2, CRP, CRYAB, CRYZ, CSK, CSRP1, CSTA, CSTB, CTNNA1, CTNNB1, CUL5, CUTA, CYBA, CYBB, CYBRD1, CYFIP1, CYFIP2, CYRIB, CYSTM1, DAD1, DBI, DBNL, DCD, DDAH2, DDOST, DDT, DEF6, DERA, DIP2B, DNAJC5, DOCK10, DOCK2, DPP3
- DPP4, DSP, DSTN, DYNC1H1, DYSF, EDIL3, EEF1A2, EEF2, EFR3A, EGFR, EHD1, EHD2, EHD4, EIF3K, EIF4A1, EIF5A, ENG, ENO1, ENO2, ENPP1, ENPP3, EPB41L3, EPB42, EPCAM, EPHX1, EPS8, EPS8L2, ERO1A, ERP29, ESYT1, ETF1, EVL, EVPL, F11R, F13A1, F2, FABP5, FAM3C, FAP, FAS, FBP1, FCER1G, FCGR1A, FCGR2C, FERMT3, FGA, FGB, FGG, FGR, FLNA
- FLNB, FLNC, FLOT1, FLOT2, FMNL1, FMNL3, FN1, FOLR1, FRK, FSCN1, FTH1, FYN, G6PD, GALM, GAPDH, GC, GCA, GDI1, GGCT, GGT1, GGT5, GIPC1, GLIPR2, GLO1, GLRX, GMFG, GNA11, GNA13, GNA14, GNAI2, GNAI3, GNAQ, GNAS, GNB2, GNB4, GNB5, GNG10, GNG12, GNG2, GNG7, GNPDA1, GOLGA7, GOT1, GPI, GPRC5A, GPSM3, GPX1, GPX4, GRB2, GSN
- GSR, GSS, GSTM3, GSTO1, GSTP1, H2AZ2, H2BC13, H2BC21, H4C4, HABP2, HAS1, HBA2, HBB, HBD, HBG1, HCK, HCST, HEBP1, HINT1, HLA-A, HLA-B, HLA-C, HLA-DPB1, HLA-DRA, HLA-DRB1, HLA-DRB5, HLA-E, HLA-G, HPCAL1, HPGD, HPR, HPRT1, HRNR, HSP90AA1, HSP90AB1, HSP90B1, HSPA1A, HSPA1B, HSPA4, HSPA5, HSPA8, HSPB1, HVCN1, HYCC1, ICAM1, ICAM3, IDH1, IER3IP1, IFITM2, IGHG1
- IGHM, ILK, IQGAP1, IQGAP2, ISG15, ISOC1, ITGA2, ITGA3, ITGA4, ITGA5, ITGAL, ITGAM, ITGAV, ITGB1, ITGB2, ITGB5, ITIH4, JCHAIN, JUP, KCTD12, KIF21B, KPNB1, KRAS, KRT1, KRT10, KRT13, KRT14, KRT16, KRT19, KRT2, KRT24, KRT3, KRT31, KRT33B, KRT35, KRT36, KRT5, KRT6B, KRT75, KRT76, KRT77, KRT82, KRT85, KRT9, LAMTOR1, LAP3, LASP1, LBP, LCN2, LCP1
- LDHA, LDHB, LGALS1, LGALS3, LGSN, LILRB1, LIN7C, LRATD2, LRP1, LRRC57, LRRN4, LSAMP, LSM6, LSR, LTA4H, LTF, LYN, MAP4K4, MAPK1, MARCKS, MARCKSL1, MAT2A, MCEMP1, MCTS1, MELTF, MFGE8, MGAM, MGP, MME, MMP9, MOB1A, MPO, MRC1, MSLN, MSN, MUC1, MUC16, MVP, MYADM, MYH8, MYH9, MYL12B, MYL6, MYL9, MYO1A, MYO1B, MYO1C, MYO1D, MYO1F, MYO1G
- MYO6, MYOF, NAGK, NAMPT, NAPA, NCKAP1, NCKAP1L, NCS1, NCSTN, NDRG1, NEB, NHERF1, NIBAN1, NIBAN2, NME1, NME2, NOS3, NPEPPS, NPTN, NQO1, NRAS, NT5E, OLA1, ORM1, ORM2, OSTF1, P4HB, PACSIN2, PAG1, PARK7, PARVG, PDCD10, PDCD6, PDCD6IP, PDIA3, PDIA4, PDIA6, PDXK, PEBP1, PECAM1, PEF1, PFN1, PGAM2, PGAM4, PGD, PGK1, PGLS, PGM1, PHLDA3, PI4KA
- PIGR, PKM, PKN2, PLCB3, PLEK, PLS1, PLS3, PLSCR1, PLSCR3, PLXNC1, PMEL, PNP, PODXL, POR, POTEE, PPA1, PPIA, PPIB, PPL, PPP1CC, PPP2CA, PRDX1, PRDX2, PRDX3, PRDX5, PRDX6, PRG4, PROM2, PROS1, PRSS1, PRSS3, PSMA1, PSMA2, PSMA3, PSMA5, PSMA6, PSMA7, PSMB1, PSMB2, PSMB3, PSMB4, PSMB8, PSMB9, PSME1, PTGFRN, PTGR1, PTK7, PTPN6, PTPRC, PTPRCAP
- PTPRF, PTPRJ, PTX3, PYCARD, PYGM, RAB10, RAB11B, RAB13, RAB14, RAB18, RAB1A, RAB1B, RAB21, RAB22A, RAB24, RAB25, RAB27A, RAB27B, RAB2A, RAB31, RAB34, RAB35, RAB3D, RAB5A, RAB5B, RAB5C, RAB6A, RAB6B, RAB7A, RAB8A, RAB8B, RAC1, RAC2, RALA, RAN, RAP1A, RAP1B, RAP2A, RAP2B, RAP2C, RDX, RFTN1, RHEB, RHOB, RHOF, RHOG, RNH1, RNPEP, RP2, RPL18
- RPL22, RPL27, RPLP0, RPN1, RPN2, RPS13, RPS16, RPS18, RPS19, RPS20, RPS23, RPS25, RPS27A, RRAS, RSU1, S100A10, S100A11, S100A13, S100A14, S100A16, S100A4, S100A6, S100A8, S100A9, S100P, SAA4, SARG, SCARB2, SDC1, SDCBP, SELENBP1, SEPTIN11, SEPTIN2, SERPINA1, SERPINA3, SERPINB1, SERPINB6, SERPINB9, SERPINC1, SERPINF1, SERPING1, SERPINH1, SFI1, SFN, SFTPA2, SFTPB, SH2D1A, SH3BGRL, SIGLEC9, SIT1
- SKAP1, SLC12A7, SLC16A1, SLC16A3, SLC1A1, SLC1A5, SLC28A3, SLC2A1, SLC2A3, SLC30A1, SLC34A2, SLC3A2, SLC44A2, SLC4A1, SLC6A14, SLC8A1, SLCO4C1, SLK, SMC3, SMPDL3B, SNAP23, SNX25, SOD1, SPCS3, SPN, SPTA1, SPTB, SRC, SRI, SSR4, STK10, STK24, STOM, STX11, STX3, STX4, STXBP3, SUSD2, TACSTD2, TAGLN2, TAOK1, TAOK3, TBCA, TF, TFRC, TGM1, TGM2, THBS2, THY1, TKT
- TLN1, TLN2, TLR2, TMA7, TMC4, TMC5, TMED10, TMED2, TMED9, TMEM30A, TNFAIP8, TNIK, TPBG, TPI1, TPM1, TPM3, TPM4, TRIP11, TRPV2, TSG101, TSN, TSPAN8, TTC7A, TTR, TUBA4A, TUBB1, TUBB4B, TXN, TXNIP, TXNRD1, TYMP, TYROBP, TYRP1, UBA1, UBE2K, UBE2L3, UBE2N, UBE2V1, UBL3, UFM1, UGDH, UGP2, UPK1B, UPK3B, VAMP3, VAMP8, VASP, VAT1, VCL, VCP
- VIM, VPS28, VPS4B, VSIG4, VTN, WARS1, WDR1, YKT6, YWHAB, YWHAE, YWHAG, YWHAH, YWHAQ, YWHAZ, ZNF419, ZNF571

Category: Malignant pleural effusions